LBA0573 regulon
Lactobacillus delbrueckii subsp. bulgaricus ATCC BAA-365, RegPrecise 3

Biological process: Multidrug resistance
Regulator family: MarR
Regulator locus tag: LBUL_1068
Regulog: LBA0573 - Lactobacillaceae
Regulator type: Transcription factor
Size: 3 genes in 1 operons
Method: comparative genomics reconstruction; positions are relative to the first gene's start codon

Regulated operons:
- LBA0573-LBA0574-LBA0575. Site: TAGTCTACACAGAGACTA at -51 (score 5.5). Genes: LBA0573 (LBUL_1068): Predicted multidrug resistance transcriptional regulator, MarR family; LBA0574 (LBUL_1069): Predicted multidrug ABC transporter, ATP-binding and permease protein; LBA0575 (LBUL_1070): Predicted multidrug ABC transporter, ATP-binding and permease protein.
